Regulated entity: H1-5
Type: protein
Organism: Homo sapiens
Identifier: P16401
Protein name: Histone H1.5

Curated causal relations that act on it:
- GSK3B (Glycogen synthase kinase-3 beta) up-regulates H1-5 by phosphorylation at Thr11 (TAPAETAtPAPVEKS).
  Evidence (PMID 19136008; Homo sapiens, HeLa cell): We found that threonine 10 of h1.5 can be phosphorylated by glycogen synthase kinase-3 in vitro. We have generated an antiserum specific for human h1.5 phosphorylated at threonine 10. Immunofluorescence labeling of hela cells with this antiserum revealed that the phosphorylation at this site appears in prometaphase and disappears in telophase, and that this hyperphosphorylated form of h1.5 is mainly chromatin-bound in metaphase when chromatin condensation is maximal.